CPD-12991 (cpd23681) in ModelSEED biochemistry

formula C6H8N2O5R, charge -1; SMILES *C(NC(=O)C[C@H]([NH3+])C(=O)[O-])C(=O)[O-]

Synonyms: beta-aspartyl dipeptide

MetaCyc CPD-12991

Consumed in:
- H2O + CPD-12991 <=> Aspartate + Amino-Acids-20 (rxn26043, EC 3.4.19.-)
- H2O + CPD-12991 <=> L-Aspartate + Amino-Acids-20 (rxn40790, EC 3.4.19.5)